Data on one enzyme class from the literature (BRENDA)

Aragon, J.J.; Lowenstein, J.M. A survey of enzymes which generate or use acetoacetyl thioesters in rat liver (1983), J. Biol. Chem., 258, 4725-4733.
Organisms: Rattus norvegicus
Substrates and products: acetoacetyl-CoA + H2O -> acetoacetate + CoA
Activators (+): cysteine (stimulation); dithiothreitol (stimulation); glutathione (stimulation)
KM: 0.021 mM for acetoacetyl-CoA (liver cytosol, absence of glutathione); 0.025 mM for acetoacetyl-CoA (liver cytosol, presence of glutathione)
Localisation: cytoplasm; mitochondrion
Source tissue: liver

Burch, R.E.; Triantafillou, D. Acetoacetyl coenzyme A deacylase activity in liver mitochondria from fed and fasted rats (1968), Biochemistry, 7, 1009-1013.
Organisms: Rattus norvegicus, Rattus norvegicus Wistar
Substrates and products: acetoacetyl-CoA + H2O -> acetoacetate + CoA [Rattus norvegicus, Rattus norvegicus Wistar]
Localisation: mitochondrion [Rattus norvegicus]
Source tissue: liver [Rattus norvegicus]

Drummond, G.I.; Stern, J.R. Enzymes of ketone body metabolism. II. Properties of an acetoacetate-synthesizing enzyme prepared from ox liver (1960), J. Biol. Chem., 235, 318-325.
Organisms: Bos taurus
Natural substrates and products: acetoacetyl-CoA + H2O -> ? (liver ketogenesis)
Substrates and products: acetoacetyl-CoA + H2O -> acetoacetate + CoA
Metals and ions: Mg2+ (required)
Activators (+): 2-mercaptoethanol (stimulation); alpha-thioglycerol (stimulation); beta-mercaptoethylamine (stimulation); cysteine (stimulation); glutathione (stimulation); thioglycolate (stimulation)
Inhibitors (-): EDTA
Source tissue: liver
pH optimum: 8
pH range: 6.7-9
Thermal stability: 50 °C (pH 7.0, 20 min, 79% decrease of specific acitvity)

Patel, T.B.; Clark, J.B. Rat brain acetoacetyl-coenzyme A deacylase [proceedings (1978), Biochem. Soc. Trans., 6, 126-128.
Organisms: Rattus norvegicus
Substrates and products: acetoacetyl-CoA + H2O -> acetoacetate + CoA
Specific activity: 0.039 µmol/min/mg (brain mitochondria)
Localisation: cytoplasm
Source tissue: brain

Zammit, V.A.; Beis, A.; Newsholme, E.A. The role of 3-oxo acid-CoA transferase in the regulation of ketogenesis in the liver (1979), FEBS Lett., 103, 212-215.
Organisms: Columba livia, Gallus gallus, Mus musculus, Oryctolagus cuniculus, Rattus norvegicus, Oncorhynchus mykiss
Substrates and products: acetoacetyl-CoA + H2O -> acetoacetate + CoA [Gallus gallus, Mus musculus, Rattus norvegicus, Oryctolagus cuniculus, Oncorhynchus mykiss, Columba livia]
Source tissue: liver [Gallus gallus, Mus musculus, Rattus norvegicus, Oryctolagus cuniculus, Oncorhynchus mykiss, Columba livia]

Patel, T.B.; Clark, J.B. Acetoacetate metabolism in rat brain. Development of acetoacetyl-coenzyme A deacylase and 3-hydroxy-3-methylglutaryl-coenzyme A synthase (1978), Biochem. J., 176, 951-958.
Organisms: Rattus norvegicus
Natural substrates and products: acetoacetyl-CoA + H2O -> ? (provision of cytosolic acetoacetate for biosynthesis)
Substrates and products: acetoacetyl-CoA + H2O -> acetoacetate + CoA
KM: 0.0052 mM for acetoacetyl-CoA (brain mitochondria)
Localisation: mitochondrion
Source tissue: brain

Rous, S. On the occurrence of enzymes of ketone-body metabolism in human adipose tissue (1976), Biochem. Biophys. Res. Commun., 69, 74-78.
Organisms: Homo sapiens
Natural substrates and products: acetoacetyl-CoA + H2O -> ? (cytoplasmic fatty acid synthesis)
Substrates and products: acetoacetyl-CoA + H2O -> acetoacetate + CoA
Localisation: mitochondrion
Source tissue: adipose tissue

Baird, G.D.; Hibbitt, K.G.; Lee, J. Enzymes involved in acetoacetate formation in various bovine tissues (1970), Biochem. J., 117, 703-709.
Organisms: Bos taurus
Substrates and products: acetoacetyl-CoA + H2O -> acetoacetate + CoA
Source tissue: kidney; liver

Baird, G.D.; Hibbitt, K.G. Acetoacetate formation in bovine tissues (1969), Biochem. J., 115, 49.
Organisms: Bos taurus
Substrates and products: acetoacetyl-CoA + H2O -> acetoacetate + CoA
Source tissue: liver

Williamson, D.H.; Bates, M.W.; Krebs, H.A. Activity and intracellular distribution of enzymes of ketone-body metabolism in rat liver (1968), Biochem. J., 108, 353-361.
Organisms: Rattus norvegicus
Substrates and products: acetoacetyl-CoA + H2O -> acetoacetate + CoA
Localisation: cytoplasm
Source tissue: liver

Enzyme: EC 3.1.2.11: acetoacetyl-CoA hydrolase.
KEGG pathways: Butanoate metabolism
MetaCyc pathways: isopropanol biosynthesis (engineered)
Burch 1968, Protein: Wistar strain [Rattus norvegicus, Rattus norvegicus Wistar]
Zammit 1979, Protein: domestic pigeon [Columba livia]; chicken [Gallus gallus]; rainbow trout [Oncorhynchus mykiss]
Baird 1970, Protein: cow
Baird 1969, Protein: cow